# GHRHR
Organism: Homo sapiens
Protein name: Growth hormone-releasing hormone receptor

Ligands in cell-cell communication lists:
1. GHRH (Somatoliberin): listed by Baccin 2019 (via LIANA), CellCall (via LIANA), CellChatDB (via LIANA), CellChatDB v2, CellPhoneDB (via LIANA), CellPhoneDB v5, CellTalkDB, Cellinker (via LIANA), ConnectomeDB2025, Guide to Pharmacology (via LIANA), HPMR (via LIANA), LIANA consensus, LRdb, NicheNet v1, NicheNet v2, OmniPath ligrecextra, Pavlicev 2017, Qiao 2014, Ramilowski 2015, connectomeDB2020, iTALK; GHRH signalling; secreted signaling; Signaling by Growth hormone-releasing hormone; ligand-receptor; secreted ligand; literature supported; stimulation; PMID 26917260, 7680413, 1333056, 34599099, 33060564, 10537133
2. GHRL (Appetite-regulating hormone): listed by Baccin 2019 (via LIANA), CellPhoneDB (via LIANA), CellPhoneDB v5, CellTalkDB, Cellinker (via LIANA), LIANA consensus, LRdb, NicheNet v1, NicheNet v2, OmniPath ligrecextra, Qiao 2014, Ramilowski 2015, iTALK; Signaling by Growth hormone-releasing hormone; ligand-receptor; literature supported; predicted; PMID 10461027
3. ADCYAP1 (Pituitary adenylate cyclase-activating polypeptide): listed by NicheNet v1; predicted
4. ADM (Pro-adrenomedullin): listed by NicheNet v1; predicted
5. ADM2 (Protein ADM2): listed by NicheNet v1; predicted
6. AVP (Vasopressin-neurophysin 2-copeptin): listed by NicheNet v1; predicted
7. CALCA (Calcitonin gene-related peptide 1): listed by NicheNet v1; predicted
8. CALCB (Calcitonin gene-related peptide 2): listed by NicheNet v1; predicted
9. CGA (Glycoprotein hormones alpha chain): listed by NicheNet v1; predicted
10. CRH (Corticotropin-releasing hormone): listed by NicheNet v1; predicted
11. FSHB (Follitropin subunit beta): listed by NicheNet v1; predicted
12. GCG (Pro-glucagon): listed by NicheNet v1; predicted
13. GIP (Gastric inhibitory polypeptide): listed by NicheNet v1; predicted
14. IAPP (Islet amyloid polypeptide): listed by NicheNet v1; predicted
15. INSL3 (Insulin-like 3): listed by NicheNet v1; predicted
16. LHB (Lutropin subunit beta): listed by NicheNet v1; predicted
17. NPS (Neuropeptide S): listed by NicheNet v1; predicted
18. POMC (Pro-opiomelanocortin): listed by NicheNet v1; predicted
19. PTH (Parathyroid hormone): listed by NicheNet v1; predicted
20. PTH2 (Tuberoinfundibular peptide of 39 residues): listed by NicheNet v1; predicted
21. PTHLH (Parathyroid hormone-related protein): listed by NicheNet v1; predicted
22. Polyethylene glycol: listed by MetaLinksDB; metabolite binding; score 800
23. RLN1 (Prorelaxin H1): listed by NicheNet v1; predicted
24. RLN2 (Prorelaxin H2): listed by NicheNet v1; predicted
25. RLN3 (Relaxin-3): listed by NicheNet v1; predicted
26. SCT (Secretin): listed by NicheNet v1; predicted
27. TSHB (Thyrotropin subunit beta): listed by NicheNet v1; predicted
28. VIP (VIP peptides): listed by NicheNet v1; predicted